EC 3.4.24.3: microbial collagenase (BRENDA) (part 7 of 7)
Reaction: Digestion of native collagen in the triple helical region at -/-Gly bonds. With synthetic peptides, a preference is shown for Gly at P3 and P1', Pro and Ala at P2 and P2', and hydroxyproline, Ala or Arg at P3'

Cloning:
- DNA and amino acid sequence determination and anaylsis, sequence comparison, overexpression in Escherichia coli strains DH5alpha and BL21(DE3), overexpression of various regions of the collagenolytic protease as GST-tagged proteins; Geobacillus sp. [Itoi 2006]
- expressed in Bacillus subtilis; Hathewaya histolytica [Matsushita 1998, Jung 1996]
- expressed in Escherichia coli; Vibrio parahaemolyticus [Yu 1999]
- expression in Escherichia coli; Clostridium tetani, Hathewaya histolytica [Eckhard 2009, Ohbayashi 2012]
- gene colG; Hathewaya histolytica [Duarte 2016]
- gene colG, expression of the catalytic domain of N-terminally His-tagged, separated from ColG by a TEV cleavage site, collagenase G in Escherichia coli strain BL21 (DE3); Hathewaya histolytica [Eckhard 2008]
- gene colH; Hathewaya histolytica [Duarte 2016]
- recombinant expression of ColG fused to a Strep-tag II and a His6-tag at the N- and C-termini, respectively, in Escherichia coli strain BL21(DE3); Hathewaya histolytica [Watanabe-Nakayama 2016]

Purification:
- consists of four segments: S1, S2a, S2b and S3; Hathewaya histolytica [Matsushita 1998]
- expressed in Bacillus subtilis; Hathewaya histolytica [Matsushita 1998, Jung 1996]
- expressed in Escherichia coli; Vibrio parahaemolyticus [Yu 1999]
- full-length type I collagenase and C-terminal fragments; Hathewaya histolytica [Matsushita 2001]
- ligands for chromatographic purification; Hathewaya histolytica [Emöd 1977]
- partial; Vibrio sp. [Merkel 1978]
- recombinant catalytic domain of His-tagged collagenase G from Escherichia coli strain BL21 (DE3) by nickel affinity chromatography and gel filtration to about 95% purity; Hathewaya histolytica [Eckhard 2008]
- recombinant GST-tagged enzyme fragments, e.g. GST-Cat, a fusion protein with the catalytic region of the enzyme, by glutathione affinity chromatography to homogeneity; Geobacillus sp. [Itoi 2006]
- recombinant STrep- and His6-tagged ColG from Escherichia coli strain BL21(DE3) by Strep-Tactin affinity and nickel affinity chromatography, cleavage of the Strept-tag, and gel filtration; Hathewaya histolytica [Watanabe-Nakayama 2016]

Application:
- medicine (Clostridium histolyticum collagenase can effectively digest collagen isoforms that are present in necrotic wound tissues. Collagenase treatment enhances cell migration mediated by collagenase itself and by collagen degradation products); Hathewaya histolytica [Shi 2010]
- medicine (construction of fusion proteins between the collagen-binding domain (CBD) and polycystic kidney disease (PKD) domain of Clostridium histolyticum class II collagenase and basic fibroblast growth factor. Both fusion proteins bFGF-CBD and bFGF-PKD-CBD promote the in vitro proliferation of periosteal mesenchymal cells. Both bFGF-CBD and bFGF-PKD-CBD induce periosteal bone formation at higher rates than collagen sheet alone and bFGF. bFGF-PKD-CBD markedly enhances bone formation and has higher collagen-binding ability than bFGF-CBD in in vitro protein release assays); Hathewaya histolytica [Uchida 2017]
- medicine (preparations containing clostridiopeptidase A are used topically for the debridement of dermal ulcers, burns and other necrotic lesions to facilitate the formation of granulationtissue and subsequent epithelization, allergic contact dermatitis with clostridiopeptidase A contained in an ointment used for treatment of dermal ulcers may occur); Hathewaya histolytica [Foti 2007]
- medicine (use of collagenase from Clostridium histolyticum for management of Dupuytren's contracture providing better outcomes in patients with mild-moderate joint contracture, with lower complications and side effects than open fasciectomy, overview); Hathewaya histolytica [Smeraglia 2016]
- pharmacology (mechanism of action of collagenase clostridium histolyticum for clinical application); Hathewaya histolytica [Rafael 2016]

Names used:
- the enzyme is a member of the subtilisin family of serine proteases; Geobacillus sp. [Itoi 2006]
- bacterial collagenase; Hathewaya histolytica, Vibrio alginolyticus, Vibrio mimicus, Vibrio cholerae serotype O1, Vibrio parahaemolyticus RIMD 2210633, Vibrio parahaemolyticus, Bacillus cereus, Clostridium perfringens [Jamloki 2006, Toledano 2007, Metzmacher 2007, Duarte 2016, Yi 2016, Watanabe-Nakayama 2016]
- bacterial collagenase V; Vibrio alginolyticus [Duarte 2016]
- BC_2466; Bacillus cereus [Duarte 2016]
- CCA; Clostridium sp. [Dokumcu 2008]
- ChC; Hathewaya histolytica [Ilies 2003, Supuran 2000a, Jamloki 2006, Krishnamoorthy 2011]
- class I collagenase; Hathewaya histolytica, Clostridium perfringens [Duarte 2016]
- class II collagenase; Hathewaya histolytica, Vibrio mimicus, Vibrio cholerae serotype O1, Vibrio parahaemolyticus RIMD 2210633, Bacillus cereus [Duarte 2016, Sekiguchi 2016, Uchida 2015]
- class III collagenase; Vibrio alginolyticus, Vibrio parahaemolyticus [Duarte 2016]
- clostridial collagenase; Hathewaya histolytica [Watanabe-Nakayama 2016]
- clostridial collagenase A; Clostridium sp. [Dokumcu 2008]
- clostridiopeptidase A; Hathewaya histolytica [Foti 2007]
- Clostridium histolyticum class II collagenase; Hathewaya histolytica [Uchida 2015]
- Clostridium histolyticum collagenase; Hathewaya histolytica [Jamloki 2006, Uchida 2015]
- ColA; Vibrio alginolyticus, Vibrio cholerae serotype O1, Vibrio parahaemolyticus RIMD 2210633, Bacillus cereus, Clostridium perfringens [Duarte 2016]
- ColG; Hathewaya histolytica [Matsushita 2001, Eckhard 2008, Eckhard 2009, Duarte 2016, Rafael 2016, Watanabe-Nakayama 2016]
- ColG (class I collagenase); Hathewaya histolytica [Breite 2011]
- ColH; Hathewaya histolytica [Eckhard 2009, Ohbayashi 2012, Uchida 2017, Duarte 2016, Rafael 2016, Sekiguchi 2016, Uchida 2015]
- collagenase; Hathewaya histolytica [Smeraglia 2016, Rafael 2016, Yi 2016, Sekiguchi 2016, Velmurugan 2015]
- collagenase clostridium histolyticum; Hathewaya histolytica [Rafael 2016]
- collagenase G; Hathewaya histolytica [Eckhard 2008, Duarte 2016]
- collagenase H; Hathewaya histolytica [Eckhard 2009, Duarte 2016]
- collagenase T; Clostridium tetani [Eckhard 2009]
- ColT; Clostridium tetani [Eckhard 2009, Eckhard 2013]
- Dupuytren clostridium histolyticum; Hathewaya histolytica [Smeraglia 2016]
- Dupuytren collagenase; Hathewaya histolytica [Smeraglia 2016]
- M9-peptidase; Hathewaya histolytica, Vibrio alginolyticus, Vibrio mimicus, Vibrio cholerae serotype O1, Vibrio parahaemolyticus RIMD 2210633, Vibrio parahaemolyticus, Bacillus cereus, Clostridium perfringens [Duarte 2016]
- metalloproteinase ColB; Bacillus thuringiensis [Peng 2016]
- microbial collagenase; Hathewaya histolytica, Vibrio alginolyticus, Vibrio mimicus, Vibrio cholerae serotype O1, Vibrio parahaemolyticus RIMD 2210633, Vibrio parahaemolyticus, Bacillus cereus, Clostridium perfringens [Duarte 2016]
- thermophilic collagenolytic protease; Geobacillus sp. [Itoi 2006]
- type I collagenase; Hathewaya histolytica [Rafael 2016, Watanabe-Nakayama 2016]
- type II collagenase; Hathewaya histolytica [Rafael 2016]
- VMC peptidase; Vibrio mimicus [Duarte 2016]

Organism:
- 2 fractions differ in specificity; Hathewaya histolytica [Soru 1970]

Specific activity (µmol/min/mg):
- additional information; Hathewaya histolytica [Emoed 1981]

References:
[Soru 1970] Soru, E.; Zaharia, O.; Szabados, J.; Rudescu, K.; Bittner, J.; Ficiu, S.; Enzymologia 39, 33-48 (1970) Purification by molecular sieve chromatography on polyacrylamide Bio Gel P-300 of Clostridium histolyticum collagenase
[Emoed 1981] Emoed, I.; Tong, N.T.; Keil, B. Chemical characterization of the homogeneous collagenase from Clostridium histolyticum (1981), Biochim. Biophys. Acta, 659, 283-291.
[Merkel 1978] Merkel, J.R.; Dreisbach, J.H. Purification and characterization of a marine bacterial collagenase (1978), Biochemistry, 17, 2857-2863.
[Yu 1999] Yu, M.S.; Lee, C.Y. Expression and characterization of the prtV gene encoding a collagenase from Vibrio parahaemolyticus in Escherichia coli (1999), Microbiology, 145, 143-150.
[Matsushita 1998] Matsushita, O.; Jung, C.M.; Minami, J.; Katayama, S.; Nishi, N.; Okabe, A. A study of the collagen-binding domain of a 116-kDa Clostridium histolyticum collagenase (1998), J. Biol. Chem., 273, 3643-3648.
[Jung 1996] Jung, C.M.; Matsushita, O.; Katayama, S.; Minami, J.; Ohhira, I.; Okabe, A. Expression of the colH gene encoding Clostridium histolyticum collagenase in Bacillus subtilis and its application to enzyme purification (1996), Microbiol. Immunol., 40, 923-929.
[Emöd 1977] Emöd, I.; Keil, B. Five Sepharose-bound ligands for the chromatographic purification of Clostridium collagenase and clostripain (1977), FEBS Lett., 77, 51-56.
[Ilies 2003] Ilies, M.; Banciu, M.D.; Scozzafava, A.; Ilies, M.A.; Caproiu, M.T.; Supuran, C.T. Protease inhibitors: synthesis of bacterial collagenase and matrix metalloproteinase inhibitors incorporating arylsulfonylureido and 5-dibenzo-suberenyl/suberyl moieties (2003), Bioorg. Med. Chem., 11, 2227-2239.
[Supuran 2000a] Supuran, C.T.; Scozzafava, A. Protease inhibitors. Part 7 Inhibition of Clostridium histolyticum collagenase with sulfonylated derivatives of l-valine hydroxamate (2000), Eur. J. Pharm. Sci., 10, 67-76.
[Matsushita 2001] Matsushita, O.; Koide, T.; Kobayashi, R.; Nagata, K.; Okabe, A. Substrate recognition by the collagen-binding domain of Clostridium histolyticum class I collagenase (2001), J. Biol. Chem., 276, 8761-8770.
[Eckhard 2008] Eckhard, U.; Nuess, D.; Ducka, P.; Schoenauer, E.; Brandstetter, H. Crystallization and preliminary X-ray characterization of the catalytic domain of collagenase G from Clostridium histolyticum (2008), Acta Crystallogr. Sect. F, 64, 419-421.
[Jamloki 2006] Jamloki, A.; Karthikeyan, C.; Hari Narayana Moorthy, N.S.; Trivedi, P. QSAR analysis of some 5-amino-2-mercapto-1,3,4-thiadiazole based inhibitors of matrix metalloproteinases and bacterial collagenase (2006), Bioorg. Med. Chem. Lett., 16, 3847-3854.
[Dokumcu 2008] Dokumcu, Z.; Ergun, O.; Celik, H.A.; Aydemir, S.; Sezak, M.; Ozok, G.; Celik, A. Clostridial collagenase aggravates the systemic inflammatory response in rats with partial-thickness burns (2008), Burns, 34, 935-941.
[Foti 2007] Foti, C.; Conserva, A.; Casulli, C.; Scrimieri, V.; Pepe, M.L.; Quaranta, D. Contact dermatitis with clostridiopeptidase A contained in Noruxol ointment (2007), Contact Derm., 56, 361-362.
[Itoi 2006] Itoi, Y.; Horinaka, M.; Tsujimoto, Y.; Matsui, H.; Watanabe, K. Characteristic features in the structure and collagen-binding ability of a thermophilic collagenolytic protease from the thermophile Geobacillus collagenovorans MO-1 (2006), J. Bacteriol., 188, 6572-6579.
[Toledano 2007] Toledano, M.; Osorio, R.; Osorio, E.; Aguilera, F.S.; Yamauti, M.; Pashley, D.H.; Tay, F. Effect of bacterial collagenase on resin-dentin bonds degradation (2007), J. Mater. Sci. Mater. Med., 18, 2355-2361.
[Metzmacher 2007] Metzmacher, I.; Ruth, P.; Abel, M.; Friess, W. In vitro binding of matrix metalloproteinase-2 (MMP-2), MMP-9, and bacterial collagenase on collagenous wound dressings (2007), Wound Repair Regen., 15, 549-555.
[Eckhard 2009] Eckhard, U.; Schoenauer, E.; Ducka, P.; Briza, P.; Nuess, D.; Brandstetter, H. Biochemical characterization of the catalytic domains of three different clostridial collagenases (2009), Biol. Chem., 390, 11-18.
[Shi 2010] Shi, L.; Ermis, R.; Garcia, A.; Telgenhoff, D.; Aust, D. Degradation of human collagen isoforms by Clostridium collagenase and the effects of degradation products on cell migration (2010), Int. Wound J., 7, 87-95.
[Krishnamoorthy 2011] Krishnamoorthy, G.; Sehgal, P.K.; Mandal, A.B.; Sadulla, S. Studies on collagen-tannic acid-collagenase ternary system: Inhibition of collagenase against collagenolytic degradation of extracellular matrix component of collagen (2011), J. Enzyme Inhib. Med. Chem., 27, 451-457.
[Breite 2011] Breite, A.G.; McCarthy, R.C.; Dwulet, F.E. Characterization and functional assessment of Clostridium histolyticum class I (C1) collagenases and the synergistic degradation of native collagen in enzyme mixtures containing class II (C2) collagenase (2011), Transplant. Proc., 43, 3171-3175.
[Ohbayashi 2012] Ohbayashi, N.; Yamagata, N.; Goto, M.; Watanabe, K.; Yamagata, Y.; Murayama, K. Enhancement of the structural stability of full-length clostridial collagenase by calcium ions (2012), Appl. Environ. Microbiol., 78, 5839-5844.
[Eckhard 2013] Eckhard, U.; Schoenauer, E.; Brandstetter, H. Structural basis for activity regulation and substrate preference of clostridial collagenases G, H, and T (2013), J. Biol. Chem., 288, 20184-20194.
[Uchida 2017] Uchida, K.; Matsushita, O.; Nishi, N.; Inoue, G.; Horikawa, K.; Takaso, M. Enhancement of periosteal bone formation by basic fibroblast-derived growth factor containing polycystic kidney disease and collagen-binding domains from Clostridium histolyticum collagenase (2017), J. Tissue Eng. Regen. Med., 11, 1165-1172.
[Smeraglia 2016] Smeraglia, F.; Del Buono, A.; Maffulli, N. Collagenase Clostridium histolyticum in Dupuytrens contracture a systematic review (2016), Br. Med. Bull., 118, 149-158 .
[Duarte 2016] Duarte, A.; Correia, A.; Esteves, A. Bacterial collagenases - a review (2016), Crit. Rev. Microbiol., 42, 106-126 .
[Peng 2016] Peng, D.; Lin, J.; Huang, Q.; Zheng, W.; Liu, G.; Zheng, J.; Zhu, L.; Sun, M. A novel metalloproteinase virulence factor is involved in Bacillus thuringiensis pathogenesis in nematodes and insects (2016), Environ. Microbiol., 18, 846-862 .
[Rafael 2016] Rafael, S.; Diego, G.; Javier, C. Mechanism of action of collagenase clostridium histolyticum for clinical application (2016), Eur. J. Clin. Pharmacol., 18, 263-272 .
[Yi 2016] Yi, E.; Sato, S.; Takahashi, A.; Parameswaran, H.; Blute, T.A.; Bartolak-Suki, E.; Suki, B. Mechanical forces accelerate collagen digestion by bacterial collagenase in lung tissue strips (2016), Front. Physiol., 7, 287 .
[Sekiguchi 2016] Sekiguchi, H.; Uchida, K.; Inoue, G.; Matsushita, O.; Saito, W.; Aikawa, J.; Tanaka, K.; Fujimaki, H.; Miyagi, M.; Takaso, M. Acceleration of bone formation during fracture healing by poly(pro-hyp-gly)10 and basic fibroblast growth factor containing polycystic kidney disease and collagen-binding domains from Clostridium histolyticum collagenase (2016), J. Biomed. Mater. Res. A, 104, 1372-1378 .
[Uchida 2015] Uchida, K.; Matsushita, O.; Nishi, N.; Inoue, G.; Horikawa, K.; Takaso, M. Enhancement of periosteal bone formation by basic fibroblast-derived growth factor containing polycystic kidney disease and collagen-binding domains from Clostridium histolyticum collagenase (2015), J. Tissue Eng. Regen. Med., 11, 1165-1172 .
[Velmurugan 2015] Velmurugan, P.; Jonnalagadda, R.R.; Nair, B.U. Engineering D-amino acid containing collagen like peptide at the cleavage site of Clostridium histolyticum collagenase for its inhibition (2015), PLoS ONE, 10, e0124398 .
[Watanabe-Nakayama 2016] Watanabe-Nakayama, T.; Itami, M.; Kodera, N.; Ando, T.; Konno, H. High-speed atomic force microscopy reveals strongly polarized movement of clostridial collagenase along collagen fibrils (2016), Sci. Rep., 6, 28975 .